Kinetic measurements of one enzymatic reaction
Mycobacterium smegmatis: S-(hydroxymethyl)mycothiol dehydrogenase (EC 1.1.1.306), MSMEG_4340 (A0R0C7). Source: The metabolism of nitrosothiols in the Mycobacteria: identification and characterization of S-nitrosomycothiol reductase (PMID 12809551).
  forward direction; rate law Sequential ordered Bi Bi; pH 8.7, 30 °C; Km(Mycothiol) 1.73e-05 ± 8e-07 M, concentration(Formaldehyde) 0.006 M, Km(NAD+) 0.000354 ± 1.6e-05 M, concentration(NAD+) 0.0001 to 0.0005 M, Vmax 0.0006467 ± 1e-05 mol s^-1 g^-1, concentration(Mycothiol) 1e-05 to 5e-05 M

Reaction: NAD+ + Formaldehyde + Mycothiol <-> NADH + H+ + S-Formylmycothiol (SABIO-RK)
KEGG Reaction: R05307
MetaNetX Reaction: MNXR109469
Rhea Reaction: 20601 20603 20602 20604